UMP biosynthesis via salvage pathway in Leuconostoc citreum (strain KM20)

Class: Pyrimidine metabolism

Sub-pathway: UMP from uridine
Step 1 of 1: Uridine kinase, gene udk (LCK_00460), UniProt B1MXP1, EC 2.7.1.48
  uridine + ATP = UMP + ADP + H(+) [RHEA:16825]
  cytidine + ATP = CMP + ADP + H(+) [RHEA:24674]
  Location: Cytoplasm
  Evidence for the pathway: by sequence model
